Curated chemical-gene interactions, Comparative Toxicogenomics Database
Organism: Homo sapiens

The compound results in increased expression of mRNA:
- AKTIP, CASP4, CASP7, CCDC200, CEP89, CSNK2A1, DYRK2, FOS, MAPK9, PKIG, USP48 (PMID 32368861)
- CD14, CD38 (PMID 10491287)
- CXCL8 (PMID 22549761)
- PTGS2 (PMID 24609059)
- ULK1 (PMID 27629431)

The compound results in decreased expression of protein:
- CCND1 (PMID 15925326)
- HIF1A (PMID 15840558)
- ITGAL (PMID 17149696)

The compound results in increased expression of protein:
- CXCL8 (PMID 22549761)
- PTGS2 (PMID 24609059)
- ULK1 (PMID 27629431)

The compound results in decreased expression of mRNA:
- CDC6, HSPA1A (PMID 32368861)

The compound results in increased secretion of protein:
- MMP1 (PMID 21742783)

The compound results in decreased cleavage of protein:
- OPA1 (PMID 35505273)

The compound results in decreased phosphorylation of protein:
- RB1 (PMID 15925326)

The compound affects the localization of protein:
- RELA (PMID 24609059)

The compound results in decreased expression of protein modified form:
- RPS6KB1 (PMID 21742783)

Interactions in context:
- [7-ketocholesterol co-treated with the compound] results in decreased expression of ABCG5 mRNA (PMID 23454145)
- [Stigmasterol co-treated with the compound] results in decreased expression of ABCG5 mRNA (PMID 23454145)
- [7-ketocholesterol co-treated with the compound] results in decreased expression of ABCG8 mRNA (PMID 23454145)
- [Stigmasterol co-treated with the compound] results in decreased expression of ABCG8 mRNA (PMID 23454145)
- [Stigmasterol co-treated with the compound] results in decreased expression of ACAT1 mRNA (PMID 23454145)
- PSME4 protein promotes the reaction [the compound results in increased expression of AKTIP protein] (PMID 32368861)
- [PSME4 protein affects the susceptibility to the compound] which results in increased expression of API5 mRNA (PMID 32368861)
- [PSME4 protein affects the susceptibility to the compound] which results in increased expression of ATP5F1E mRNA (PMID 32368861)
- ATP6 gene mutant form affects the susceptibility to the compound (PMID 27129022)
- [PSME4 protein affects the susceptibility to the compound] which results in increased expression of ATP6V0E1 mRNA (PMID 32368861)
- [PSME4 protein affects the susceptibility to the compound] which results in increased expression of CASP4 mRNA (PMID 32368861)
- PSME4 protein promotes the reaction [the compound results in increased expression of CASP4 protein] (PMID 32368861)
- [PSME4 protein affects the susceptibility to the compound] which results in decreased expression of CDC14B mRNA (PMID 32368861)
- COL6A3 gene mutant form results in increased susceptibility to the compound (PMID 18435905)
- [PSME4 protein affects the susceptibility to the compound] which results in decreased expression of CREB1 mRNA (PMID 32368861)
- PSME4 protein promotes the reaction [the compound results in increased expression of CSNK2A1 protein] (PMID 32368861)
- Acetylcysteine inhibits the reaction [[the compound co-treated with IL1B protein] results in increased expression of CXCL8 protein] (PMID 22549761)
- BAY 11-7085 inhibits the reaction [[IL1B protein co-treated with the compound] results in increased expression of CXCL8 protein] (PMID 24609059)
- BAY 11-7085 inhibits the reaction [[the compound co-treated with IL1B protein] results in increased expression of CXCL8 protein] (PMID 22549761)
- [IL1B protein co-treated with the compound] results in increased expression of CXCL8 protein (PMID 24609059)
- IL1B protein promotes the reaction [the compound results in increased expression of CXCL8 mRNA] (PMID 24609059)
- IL1B protein promotes the reaction [the compound results in increased expression of CXCL8 protein] (PMID 24609059)
- MitoTEMPO inhibits the reaction [[IL1B protein co-treated with the compound] results in increased expression of CXCL8 protein] (PMID 24609059)
- MitoTEMPO inhibits the reaction [the compound results in increased expression of CXCL8 protein] (PMID 24609059)
- the compound promotes the reaction [IL1B protein results in increased expression of CXCL8 mRNA] (PMID 22549761, 24609059)
- the compound promotes the reaction [IL1B protein results in increased expression of CXCL8 protein] (PMID 22549761, 24609059)
- the compound promotes the reaction [TNF protein results in increased expression of CXCL8 mRNA] (PMID 22549761)
- the compound promotes the reaction [TNF protein results in increased expression of CXCL8 protein] (PMID 22549761)
- Resveratrol inhibits the reaction [[IL1B protein co-treated with the compound] results in increased expression of CXCL8 protein] (PMID 24609059)
- Resveratrol inhibits the reaction [[the compound co-treated with IL1B protein] results in increased expression of CXCL8 protein] (PMID 22549761)
- the compound promotes the reaction [RB1 protein binds to E2F1 protein] (PMID 15925326)
- [7-ketocholesterol co-treated with the compound] results in decreased expression of HMGCR mRNA (PMID 23454145)
- [Stigmasterol co-treated with the compound] results in decreased expression of HMGCR mRNA (PMID 23454145)
- Acetylcysteine inhibits the reaction [[IL1B protein co-treated with the compound] results in increased expression of PTGS2 protein] (PMID 24609059)
- BAY 11-7085 inhibits the reaction [[IL1B protein co-treated with the compound] results in increased abundance of Dinoprostone] (PMID 24609059)
- BAY 11-7085 inhibits the reaction [[IL1B protein co-treated with the compound] results in increased expression of PTGS2 protein] (PMID 24609059)
- [IL1B protein co-treated with the compound] affects the localization of RELA protein (PMID 24609059)
- [IL1B protein co-treated with the compound] results in increased abundance of Dinoprostone (PMID 24609059)
- [IL1B protein co-treated with the compound] results in increased expression of PTGS2 protein (PMID 24609059)
- IL1B protein promotes the reaction [the compound results in increased expression of PTGS2 mRNA] (PMID 24609059)
- IL1B protein promotes the reaction [the compound results in increased expression of PTGS2 protein] (PMID 24609059)
- [the compound co-treated with IL1B protein] results in increased expression of PTGS2 mRNA (PMID 22549761)
- [the compound co-treated with IL1B protein] results in increased expression of PTGS2 protein (PMID 22549761)
- [[the compound co-treated with IL1B protein] results in increased expression of PTGS2 protein] which results in increased chemical synthesis of Dinoprostone (PMID 22549761)
- the compound promotes the reaction [IL1B protein results in increased abundance of Dinoprostone] (PMID 24609059)
- the compound promotes the reaction [IL1B protein results in increased expression of PTGS2 mRNA] (PMID 24609059)
- the compound promotes the reaction [IL1B protein results in increased expression of PTGS2 protein] (PMID 24609059)
- Resveratrol inhibits the reaction [[IL1B protein co-treated with the compound] affects the localization of RELA protein] (PMID 24609059)
- Resveratrol inhibits the reaction [[IL1B protein co-treated with the compound] results in increased abundance of Dinoprostone] (PMID 24609059)
- Resveratrol inhibits the reaction [[IL1B protein co-treated with the compound] results in increased expression of PTGS2 protein] (PMID 24609059)
- [PSME4 protein affects the susceptibility to the compound] which results in decreased expression of JUN mRNA (PMID 32368861)
- PSME4 protein promotes the reaction [the compound results in increased expression of MAPK9 protein] (PMID 32368861)
- [PSME4 protein affects the susceptibility to the compound] which results in increased expression of MRPL47 mRNA (PMID 32368861)
- [PSME4 protein affects the susceptibility to the compound] which results in decreased expression of PIK3R5 mRNA (PMID 32368861)
- [PSME4 protein affects the susceptibility to the compound] which results in increased expression of PPP1R12B mRNA (PMID 32368861)
- [the compound co-treated with Antimycin A] affects the localization of PRKN protein (PMID 28673964)
- PSME4 protein affects the susceptibility to the compound (PMID 32368861)
- the compound inhibits the reaction [TNF protein results in increased expression of SOD2 mRNA] (PMID 11264281)
- dorsomorphin inhibits the reaction [the compound results in increased expression of ULK1 mRNA] (PMID 27629431)
- dorsomorphin inhibits the reaction [the compound results in increased expression of ULK1 protein] (PMID 27629431)

Effects on cell and tissue processes:
- [the compound results in increased positive regulation of peptidyl-threonine phosphorylation] which results in increased AMP-activated protein kinase activity, in Lung, Cell Line, Tumor (PMID 27629431)
- the compound inhibits the reaction [diallyl disulfide results in increased apoptotic process], in Intestine, Large, Cell Line, Tumor (PMID 19202565)
- HRAS protein modified form affects the reaction [the compound results in decreased ATP biosynthetic process], in NIH 3T3 Cells (PMID 19923925)
- the compound results in decreased ATP biosynthetic process, in Killer Cells, Natural (PMID 17149696)
- Glucose inhibits the reaction [[the compound affects ATP metabolic process] which results in decreased abundance of Adenosine Triphosphate], in Pluripotent Stem Cells, Myocytes, Cardiac (PMID 39971086)
- the compound affects ATP metabolic process, in Pluripotent Stem Cells, Myocytes, Cardiac (PMID 39971086)
- [the compound affects ATP metabolic process] which results in decreased abundance of Adenosine Triphosphate, in Pluripotent Stem Cells, Myocytes, Cardiac (PMID 39971086)
- the compound results in decreased cell chemotaxis, in Neutrophils, Cells, Cultured (PMID 12574365)
- [Deoxyglucose co-treated with the compound] promotes the reaction [Tamoxifen results in decreased cell population proliferation], in Mammary Glands, Human, Cell Line, Tumor (PMID 20225760)
- the compound promotes the reaction [Alpha-Amanitin results in decreased cellular metabolic process], in Hep G2 Cells (PMID 32193566)
- the compound results in decreased cellular metabolic process, in Hep G2 Cells (PMID 32193566)
- the compound results in decreased hydrogen peroxide biosynthetic process, in Bone and Bones, Cell Line, Tumor, Mitochondria (PMID 27129022)
- [ATP6 gene mutant form affects the susceptibility to the compound] which results in increased isocitrate dehydrogenase [NAD(P)+] activity, in Bone and Bones, Cell Line, Tumor (PMID 27129022)
- [PSME4 protein affects the susceptibility to the compound] which results in decreased mitotic S phase, in Neural Stem Cells, Cell Line, Tumor (PMID 32368861)
- the compound results in decreased natural killer cell mediated cytotoxicity directed against tumor cell target, in K562 Cells (PMID 17149696)
- [Carbonyl Cyanide m-Chlorophenyl Hydrazone co-treated with the compound] results in increased negative regulation of ATP biosynthetic process, in Myoblasts, Skeletal, Cells, Cultured (PMID 30673822)
- the compound results in increased negative regulation of cell population proliferation, in Neural Stem Cells, Cell Line, Tumor (PMID 32368861)
- the compound results in increased negative regulation of cellular respiration, in Jurkat Cells (PMID 33070465)
- the compound results in increased negative regulation of cellular respiration, in Lymph Nodes, Precursor Cells, B-Lymphoid, Cell Line, Tumor (PMID 33070465)
- the compound results in increased negative regulation of cellular respiration, in Myeloid Progenitor Cells, Cell Line, Tumor (PMID 33070465)
- the compound results in increased negative regulation of cellular respiration, in Precursor Cells, T-Lymphoid, Cell Line, Tumor (PMID 33070465)
- the compound results in increased negative regulation of cellular respiration, in Plasma Cells, Cell Line, Tumor (PMID 33070465)
- [the compound results in increased negative regulation of cellular respiration] which results in decreased metabolism of Oxygen, in Jurkat Cells (PMID 33070465)
- [the compound results in increased negative regulation of cellular respiration] which results in decreased metabolism of Oxygen, in Lymph Nodes, Precursor Cells, B-Lymphoid, Cell Line, Tumor (PMID 33070465)
- [the compound results in increased negative regulation of cellular respiration] which results in decreased metabolism of Oxygen, in Myeloid Progenitor Cells, Cell Line, Tumor (PMID 33070465)
- [the compound results in increased negative regulation of cellular respiration] which results in decreased metabolism of Oxygen, in Precursor Cells, T-Lymphoid, Cell Line, Tumor (PMID 33070465)
- [the compound results in increased negative regulation of cellular respiration] which results in decreased metabolism of Oxygen, in Plasma Cells, Cell Line, Tumor (PMID 33070465)
- [the compound co-treated with 7-ketocholesterol] affects negative regulation of mitochondrial membrane potential, in Caco-2 Cells (PMID 23454145)
- the compound promotes the reaction [Stigmasterol affects negative regulation of mitochondrial membrane potential], in Caco-2 Cells (PMID 23454145)
- the compound results in increased negative regulation of mitochondrial membrane potential, in HL-60 Cells, Mitochondria (PMID 25163676)
- [Glucose deficiency co-treated with the compound] results in decreased positive regulation of ATP biosynthetic process, in HL-60 Cells (PMID 24307199)
- the compound results in decreased positive regulation of ATP biosynthetic process, in Mammary Glands, Human, Cell Line, Tumor (PMID 27554043)
- the compound results in decreased positive regulation of cellular respiration, in Hep G2 Cells (PMID 26958860)
- the compound results in increased positive regulation of cytolysis, in Neural Stem Cells, Cell Line, Tumor (PMID 32368861)
- the compound results in decreased positive regulation of mitochondrial ATP synthesis coupled electron transport, in Monocytes, Cell Line, Tumor (PMID 28013001)
- [the compound results in decreased positive regulation of mitochondrial ATP synthesis coupled electron transport] which results in decreased metabolism of Oxygen, in Monocytes, Cell Line, Tumor (PMID 28013001)
- the compound results in decreased positive regulation of mitochondrial membrane potential, in Synovial Membrane, Fibroblasts, Cells, Cultured, Mitochondria (PMID 24609059)
- the compound results in increased positive regulation of mitochondrial membrane potential, in Hep G2 Cells (PMID 35505273)
- [IL1B protein co-treated with the compound] results in increased positive regulation of NF-kappaB transcription factor activity, in Synovial Membrane, Fibroblasts, Cells, Cultured (PMID 24609059)
- the compound results in increased positive regulation of NF-kappaB transcription factor activity, in Synovial Membrane, Fibroblasts, Cells, Cultured (PMID 24609059)
- Resveratrol inhibits the reaction [[IL1B protein co-treated with the compound] results in increased positive regulation of NF-kappaB transcription factor activity], in Synovial Membrane, Fibroblasts, Cells, Cultured (PMID 24609059)
- [IL1B protein co-treated with the compound] results in increased positive regulation of NIK/NF-kappaB signaling, in Synovial Membrane, Fibroblasts, Cells, Cultured (PMID 24609059)
- the compound results in increased positive regulation of NIK/NF-kappaB signaling, in Synovial Membrane, Fibroblasts, Cells, Cultured (PMID 24609059)
- Resveratrol inhibits the reaction [[IL1B protein co-treated with the compound] results in increased positive regulation of NIK/NF-kappaB signaling], in Synovial Membrane, Fibroblasts, Cells, Cultured (PMID 24609059)
- the compound results in increased positive regulation of peptidyl-threonine phosphorylation, in Lung, Cell Line, Tumor (PMID 27629431)
- Diclofenac inhibits the reaction [the compound results in increased positive regulation of prostaglandin biosynthetic process], in Synovial Membrane, Fibroblasts, Cells, Cultured (PMID 24609059)
- Diclofenac inhibits the reaction [[the compound results in increased positive regulation of prostaglandin biosynthetic process] which results in increased abundance of Dinoprostone], in Synovial Membrane, Fibroblasts, Cells, Cultured (PMID 24609059)
- the compound results in increased positive regulation of prostaglandin biosynthetic process, in Synovial Membrane, Fibroblasts, Cells, Cultured (PMID 24609059)
- [the compound results in increased positive regulation of prostaglandin biosynthetic process] which results in increased abundance of Dinoprostone, in Synovial Membrane, Fibroblasts, Cells, Cultured (PMID 24609059)
- the compound results in increased positive regulation of reactive oxygen species biosynthetic process, in HL-60 Cells, Mitochondria (PMID 25163676)
- the compound results in increased positive regulation of reactive oxygen species biosynthetic process, in Synovial Membrane, Fibroblasts, Cells, Cultured (PMID 24609059)
- Resveratrol inhibits the reaction [the compound results in increased positive regulation of reactive oxygen species biosynthetic process], in Synovial Membrane, Fibroblasts, Cells, Cultured (PMID 24609059)
- the compound results in decreased proton-transporting ATPase activity, rotational mechanism, in Neurons, Cell Line, Tumor (PMID 34029635)
- ATP6 gene mutant form promotes the reaction [the compound affects regulation of mitochondrial membrane potential], in Lung, Cell Line, Tumor, Mitochondria (PMID 27129022)
- the compound affects regulation of mitochondrial membrane potential, in Lung, Cell Line, Tumor, Mitochondria (PMID 27129022)
- the compound affects regulation of mitochondrial membrane potential, in HeLa Cells (PMID 28673964)
- [the compound co-treated with Antimycin A] affects regulation of mitochondrial membrane potential, in HeLa Cells (PMID 28673964)
- [the compound co-treated with Potassium Cyanide] affects regulation of mitochondrial membrane potential, in HeLa Cells (PMID 28673964)

Compound: Oligomycins (MeSH D009840)
